Pathway figure: LIN2, LIN7, LIN10 and signalling regulatory mechanisms
Paper: The Physiological and Pathological Mechanisms of LIN2, LIN7, LIN10 and Their Tripartite Complex. Yangyang Shang, et al. J Cell Mol Med. 2025 Aug;29(15). PMC12345355, F4
Candidate Homo sapiens genes, from OCR of the figure and alias matching: AATBC, HEY, LIN7A, LIN7C, GLP1R

Caption: LIN2, LIN7, LIN10 and signalling regulatory mechanisms. LIN2, LIN7 and LIN10 regulate the occurrence and progression of type 2 diabetes by binding to distinct molecules to influence insulin production and transmission. LIN2 and LIN7 are implicated in the development of cardiovascular diseases through modulating the transport of various pathways and channels. LIN2, LIN7 and LIN10 are involved in tumour development through various pathways. LIN2 acts as a pro‐oncogenic molecule and regulates downstream target molecules through the Notch pathway and JNK pathway, reducing apoptosis and promoting malignant progression of cancer cells. LIN7A acts as a downstream target molecule of various microRNAs and plays a role as a pro‐oncogenic or an inhibitory molecule in the development of cancer. Methylation‐induced reduction in the expression of LIN10 and hypermethylation‐induced reduction in the expression of LIN7C can promote the expression of β‐cadherin, which promotes cancer invasion and migration
